Phosphatidylglycerophosphate (S. typhimurium) (cpd29725) in ModelSEED biochemistry

Formed in:
- Glycerol-3-phosphate + 0.02 CDP diacylglycerol (S. typhimurium) <=> CMP + H+ + 0.02 Phosphatidylglycerophosphate (S. typhimurium) (rxn30516)
Consumed in:
- H2O + 0.02 Phosphatidylglycerophosphate (S. typhimurium) <=> Phosphate + 0.02 Phosphatidylglycerol (S. typhimurium) (rxn30515)